MIR200C: innate immunity interactions
Curated in InnateDB. Organism: Homo sapiens.

- Complex of 3 interactors (physical association; MIR200C rna). coimmunoprecipitation, epithelial cell, osteosarcoma cell line, PMID 25644713
- SMAD2 interacts with MIR200C (transcriptional regulation; MIR200C rna, SMAD2 rna). enzymatic study, anaplastic thyroid cancer cell, PMID 20498632